Organism: Escherichia coli K-12 MG1655
General function: sequence-specific DNA binding transcription factor activity

Gene Ontology
Function: DNA binding; sequence-specific DNA binding transcription factor activity

Protein: Uncharacterized protein YqeH (yqeH, b2846, UniProt Q46941)